A glycan

Properties:
Mass: 1713.6
Composition: (Gal)1 (GlcNAc)3 (LFuc)1 (Man)3 (Neu5Ac)1

This glycan is (Gal)1 (GlcNAc)3 (LFuc)1 (Man)3 (Neu5Ac)1.
KEGG glycan G01066

Cross-references:
CCSD
:
11678
20889
21692
41991
GlyTouCan:
G37986HU
JCGGDB:
JCGG-STR008488
